Biosynthesis and functional roles of ac4C RNA modification
RNA modifications in health and disease: from mechanistic insights to therapeutic applications. Yiting Chen, et al. Precis Clin Med. 2025 Dec;8(4). PMC12723240, F5

The biosynthesis and functional roles of ac4C RNA modification. N4-acetylcytidine (ac4C) modification in RNA is mediated by the writer enzyme NAT10, which utilizes THUMPD1 as a key RNA adaptor protein. NAT10 catalyzes the formation of ac4C in tRNA, mRNA, and rRNA. In tRNA, ac4C modification is facilitated by THUMPD1. In mRNA, ac4C modification in the 5’-UTR regulates translation initiation, while in the coding sequences (CDS), it promotes translation extension. ac4C-modified RNA influences various biological processes, including improving translation efficiency, enhancing RNA stability, activating the Wnt/β-catenin pathway, regulating disease-related phenotypic molecules like COL5A1, CD47, and ROCK2, and affecting tumor proliferation

Candidate Homo sapiens genes, from OCR of the figure and alias matching: THUMPD1, MT-TA, CTNNB1, COL5A1, CD47, ROCK2
